VAX1 (Homo sapiens): relations recorded in Comparative Toxicogenomics Database

VAX1 is affected by 3,3',5,5'-tetrabromobisphenol A [PMID 31326446]; Resveratrol [PMID 23557933]; amosite asbestos [PMID 29626692]; benzo[a]pyrene [PMID 27901495]; bisphenol A [PMID 31601247]; butanal [PMID 26079696]; crocidolite asbestos [PMID 29626692]; fulvestrant [PMID 31601247].